MNXR99355: Beta oxidation of long chain fatty acid

Reaction: 10 NADH (MNXM10) + 11 acetyl-CoA (MNXM1104266) + 4 FADH2 (MNXM1105762) + 18 H(+) (MNXM1) = (4Z,7Z,10Z,13Z,16Z,19Z)-docosahexaenoyl-CoA (MNXM1104405) + 4 FAD (MNXM1364149) + 10 CoA (MNXM727276) + 10 NAD(+) (MNXM8) + 10 H2O (WATER)
Mass and charge balanced.

The same reaction in each source database:
- BiGG FAOXC226 (Beta oxidation of long chain fatty acid): 11 Acetyl-CoA + 4 Flavin adenine dinucleotide reduced + 10 H+ + 10 Nicotinamide adenine dinucleotide - reduced = 10 Coenzyme A + 4 Flavin adenine dinucleotide oxidized + 10 H2O H2O + 10 Nicotinamide adenine dinucleotide + Cervonyl coenzyme A
